Kinetic measurements of one enzymatic reaction
Saccharomyces cerevisiae: protein-tyrosine-phosphatase (EC 3.1.3.48), CDC14 (Q00684). Source: Kinetic and Mechanistic Studies of a Cell Cycle Protein Phosphatase Cdc14 (PMID 15128740).
  - forward direction; rate law Michaelis-Menten; recombinant; pH 7, 30 °C; kcat/Km(3-O-Methylfluorescein phosphate) 3400 ± 340 M^-1 s^-1, kcat 3.4 ± 0.3 s^-1, pKa 4.6, Km(3-O-Methylfluorescein phosphate) 0.001 ± 0.0001 M
Schizosaccharomyces pombe: phosphoinositide 5-phosphatase (EC 3.1.3.36), syj1 (O43001). Source: Comparative mechanistic and substrate specificity study of inositol polyphosphate 5-phosphatase Schizosaccharomyces pombe Synaptojanin and SHIP2 (PMID 15316017).
  - forward direction; cofactor Mg2+; recombinant; pH 7, 30 °C; concentration(Mg2+) 0.001 M, kcat 0.00054 ± 3e-05 s^-1, Km(3-O-Methylfluorescein phosphate) 0.000182 ± 2.3e-05 M
Vaccinia virus: protein-tyrosine-phosphatase (EC 3.1.3.48), OPG106 (P07239). Source: Dimerization of Vaccinia virus VH1 is essential for dephosphorylation of STAT1 at tyrosine 701 (PMID 21362620).
  - forward direction; recombinant; 37 °C; Km(3-O-Methylfluorescein phosphate) 8.717e-05 ± 1.2e-05 M, concentration(unknown compound) 1e-06 M, kcat/Km(3-O-Methylfluorescein phosphate) 2.05e+06 M^-1 s^-1, Vmax 349.5, concentration(3-O-Methylfluorescein phosphate) 8.7e-06 to 0.0008717 M
  - forward direction
  - forward direction; recombinant; 37 °C; concentration(unknown compound) 1e-06 M, concentration(3-O-Methylfluorescein phosphate) 1.08e-05 to 0.001082 M, Km(3-O-Methylfluorescein phosphate) 0.0001082 ± 2.5e-05 M, kcat/Km(3-O-Methylfluorescein phosphate) 2.29e+06 M^-1 s^-1, Vmax 495.3

Reaction: H2O + 3-O-Methylfluorescein phosphate <-> Phosphate + 3-O-Methylfluorescein (SABIO-RK)